Regulator: BHLHA15 (basic helix-loop-helix family member a15)
Species: Homo sapiens
Database: CollecTRI2
Regulator class: DNA-binding transcription factor
Content: signed links from curated resources and from text mining of abstracts (ExTRI2); counts in brackets are statements of an increase or a decrease

Activated targets (24):
- AGFG1 (ArfGAP with FG repeats 1): ExTRI2; PMID 20038531
- AQP5 (aquaporin 5): ExTRI2; PMID 31731180
- ATP2A2 (ATPase sarcoplasmic/endoplasmic reticulum Ca2+ transporting 2): ExTRI2; PMID 20599950
- ATP2C2 (ATPase secretory pathway Ca2+ transporting 2): ExTRI2 (3 up, 0 down); PMID 20599950
- ATP8B1 (ATPase phospholipid transporting 8B1): ExTRI2; PMID 36273194
- BPIFA2 (BPI fold containing family A member 2): ExTRI2; PMID 25928148
- CDKN1A (cyclin dependent kinase inhibitor 1A): ExTRI2, GEREDB (4 up, 0 down); PMID 18762186
- CEBPA (CCAAT enhancer binding protein alpha): ExTRI2; PMID 26456005
- CPS1 (carbamoyl-phosphate synthase 1): ExTRI2; PMID 26456005
- CYP21A2 (cytochrome P450 family 21 subfamily A member 2): ExTRI2; PMID 26456005
- CYP3A4 (cytochrome P450 family 3 subfamily A member 4): ExTRI2 (2 up, 0 down); PMID 26456005, 10600171
- FGF21 (fibroblast growth factor 21): ExTRI2 (2 up, 0 down); PMID 24549397
- GJB1 (gap junction protein beta 1): ExTRI2, GOA, GEREDB (5 up, 0 down); PMID 15024058, 12829745
- HNF1A (HNF1 homeobox A): ExTRI2; PMID 26456005
- HSPA5 (heat shock protein family A (Hsp70) member 5): ExTRI2; PMID 23108377
- IL1B (interleukin 1 beta): ExTRI2 (2 up, 0 down); PMID 34214845
- NLRP3 (NLR family pyrin domain containing 3): ExTRI2 (3 up, 0 down); PMID 34214845
- RAB26 (RAB26, member RAS oncogene family): ExTRI2, IntAct (4 up, 0 down); PMID 20038531, 24413166
- RAB3D (RAB3D, member RAS oncogene family): ExTRI2, IntAct, NTNU Curated (3 up, 0 down); PMID 20038531, 15003629
- SHBG (sex hormone binding globulin): ExTRI2; PMID 15112319
- SLC2A2 (solute carrier family 2 member 2): ExTRI2; PMID 17196162, 16423820
- SNAI1 (snail family transcriptional repressor 1): ExTRI2 (3 up, 1 down); PMID 30112032, 29859299, 33365056, 34214845
- TPM2 (tropomyosin 2): ExTRI2 (2 up, 0 down); PMID 32432338
- TYR (tyrosinase): GEREDB; PMID 19938076

Repressed targets (15):
- ATXN1 (ataxin 1): ExTRI2; PMID 22374815
- CDH1 (cadherin 1): ExTRI2, GEREDB (1 up, 1 down); PMID 17690559, 29859299, 33883927
- CTNNB1 (catenin beta 1): ExTRI2; PMID 34149921
- FOXA1 (forkhead box A1): ExTRI2; PMID 22374815
- GRHL2 (grainyhead like transcription factor 2): ExTRI2; PMID 26456005
- HES1 (hes family bHLH transcription factor 1): ExTRI2; PMID 22374815
- INS (insulin): GEREDB; PMID 11714718
- KRT19 (keratin 19): ExTRI2, NTNU Curated (0 up, 3 down); PMID 15024058, 26456005
- KRT20 (keratin 20): ExTRI2, NTNU Curated (0 up, 2 down); PMID 15024058
- MYOD1 (myogenic differentiation 1): ExTRI2 (0 up, 2 down); PMID 9482738
- PDX1 (pancreatic and duodenal homeobox 1): ExTRI2; PMID 22374815
- PRDM1 (PR/SET domain 1): ExTRI2 (1 up, 2 down); PMID 36618345
- SOX17 (SRY-box transcription factor 17): ExTRI2; PMID 26456005
- SOX9 (SRY-box transcription factor 9): ExTRI2 (0 up, 2 down); PMID 26456005, 22374815
- XBP1 (X-box binding protein 1): ExTRI2; PMID 27644325

Targets with no sign in the literature, given a positive sign by the database's default rules (12):
- CHRM3 (cholinergic receptor muscarinic 3): ExTRI2; PMID 30759717
- EPO (erythropoietin): GEREDB; PMID 8663540
- GATA4 (GATA binding protein 4): GEREDB; PMID 15486975
- GJB2 (gap junction protein beta 2): ExTRI2; PMID 12829745
- MIB1 (MIB E3 ubiquitin protein ligase 1): ExTRI2; PMID 23478405
- NKX2-5 (NK2 homeobox 5): GEREDB; PMID 15486975
- POSTN (periostin): GEREDB; PMID 15922993
- SCT (secretin): GEREDB; PMID 16888194
- SCX (scleraxis bHLH transcription factor): ExTRI2; PMID 23034159
- SRPRB (SRP receptor subunit beta): ExTRI2; PMID 15112319
- TCF21 (transcription factor 21): ExTRI2; PMID 23034159
- VGF (VGF nerve growth factor inducible): ExTRI2; PMID 27877109
